MNXR136754: reaction in the MetaNetX namespace

Reaction: 2 (3R)-3-hydroxybutanoyl-CoA (MNXM1364140) + ((R)-3-Hydroxybutanoyl)(n-2) (MNXM739392) = 2 CoA (MNXM727276) + Poly-beta-hydroxybutyrate (MNXM739391)
Not balanced or not checked.
Compounds:
- (3R)-3-hydroxybutanoyl-CoA (MNXM1364140; chebi:57315), C25H38N7O18P3S, charge -4, SMILES C[C@@H](O)CC(=O)SCCNC(=O)CCNC(=O)[C@H](O)C(C)(C)COP(=O)([O-])OP(=O)([O-])OC[C@H]1O[C@@H](N2C=NC3=C2N=CN=C3N)[C@H](O)[C@@H]1OP(=O)([O-])[O-]
- ((R)-3-Hydroxybutanoyl)(n-2) (MNXM739392; seedM:cpd12837)
- CoA (MNXM727276; chebi:57287), C21H32N7O16P3S, charge -4, SMILES CC(C)(COP(=O)([O-])OP(=O)([O-])OC[C@H]1O[C@@H](N2C=NC3=C2N=CN=C3N)[C@H](O)[C@@H]1OP(=O)([O-])[O-])[C@@H](O)C(=O)NCCC(=O)NCCS
- Poly-beta-hydroxybutyrate (MNXM739391; seedM:cpd12836)
EC numbers: 2.3.1.-

The same reaction in each source database:
- ModelSEED rxn11920: 2 (R)-3-Hydroxybutanoyl-CoA + ((R)-3-Hydroxybutanoyl)(n-2) = 2 CoA + Poly-beta-hydroxybutyrate
